Text mining of the figure suggests these Homo sapiens genes: GRB7, PLK1, STAT3

Caption: A In KRAS mutant CRC cells, GRB7 confers MEKi resistance through mediating the RTK pathway. B Combination AZD6244 and GRB7-PLK1 axis inhibition significantly suppresses the proliferation and induces apoptosis through attenuating RTK signaling.
Paper: Genome-wide CRISPR-cas9 knockout screening identifies GRB7 as a driver for MEK inhibitor resistance in KRAS mutant colon cancer. Chune Yu, et al. Oncogene. 2022;41(2):191-203. PMC8732282, F8
Pathway figure: Proposed model depicting the therapeutic mechanism of GRB7-PLK1 axis inhibition to overcome MEKi resistance in KRAS mutant colon cancer cells
